# Zinc transporter ZIP10 (gene SLC39A10, UniProt Q9ULF5, HMDBP11943, locus 2q32.3); also called Solute carrier family 39 member 10, Zrt- and Irt-like protein 10, ZIP-10

Organism: Homo sapiens
Specific function: May act as a zinc-influx transporter.

## Gene Ontology
Biological process: transmembrane transport; zinc ion transport
Cellular component: integral to membrane
Molecular function: metal ion transmembrane transporter activity